Glycolysis in Euplotes crassus

Class: Carbohydrate degradation

Sub-pathway: pyruvate from D-glyceraldehyde 3-phosphate
Step 2 of 5: Phosphoglycerate kinase, gene PGK, UniProt O02608, EC 2.7.2.3
  (2R)-3-phosphoglycerate + ATP = (2R)-3-phospho-glyceroyl phosphate + ADP [RHEA:14801]
  Cofactors: Mg(2+)
